PhnF regulon
Cupriavidus taiwanensis, RegPrecise 3

Biological process: Phosphonate utilization
Regulator family: GntR/Others
Regulator locus tag: RALTA_B1192
Regulog: PhnF - Ralstonia
Regulator type: Transcription factor
Regulation mode: repressor
Size: 10 genes in 2 operons
Method: comparative genomics reconstruction; positions are relative to the first gene's start codon

Regulated operons:
Operon phnG-phnH-phnI-phnJ-phnK-phnL-phnM
  Site: TCTAAACGTATAGACGTATAGG at -23 (score 7)
  phnG (RALTA_B1191): Methylphosphonate degradation complex, carbon-phosphorus lyase subunit PhnG
  phnH (RALTA_B1190): Methylphosphonate degradation complex, carbon-phosphorus lyase subunit PhnH
  phnI (RALTA_B1189): Methylphosphonate degradation complex, carbon-phosphorus lyase subunit PhnI
  phnJ (RALTA_B1188): Methylphosphonate degradation complex, carbon-phosphorus lyase subunit PhnJ
  phnK (RALTA_B1187): Methylphosphonate degradation complex, carbon-phosphorus lyase subunit PhnK
  phnL (RALTA_B1186): Methylphosphonate degradation complex, carbon-phosphorus lyase subunit PhnL
  phnM (RALTA_B1185): Alpha-D-ribose-1-methylphosphonate-5-triphosphate hydrolase
Operon phnF-rcsF-phnN
  Site: CCTATACGTCTATACGTTTAGA at -174 (score 7)
  phnF (RALTA_B1192): Transcriptional regulator for phosphonate utilization, GntR family
  rcsF (RALTA_B1193): Protein RcsF involved in phosphonates utilization
  phnN (RALTA_B1194): Ribose 1,5-bisphosphokinase activity (phosphoribosyl diphosphate forming)
